Reaction: C20912 <=> C20913
KEGG reaction R10886

Equation:
C20912 <=> C20913

Compounds:
* C20912 (C20912, C10H16N2O7)
* C20913 (C20913, C8H14N2O6)

Pathways:
* Monobactam biosynthesis (map00261)
* Biosynthesis of secondary metabolites (map01110)

Comment:
* proposed pathway
* unclear reaction
